Type: synthetic organic, approved drug

Targets:
1. D2 receptor [DRD2] (agonist, partial agonist; pKi 8.2; human; PMID 22537450)
2. D3 receptor [DRD3] (agonist, partial agonist; pKi 10.1; human; PMID 20093397)

Ligand: cariprazine